MNXR124047: Choline transport via proton antiport (periplasm)

Reaction: PMF [side 1] + choline [side 2] = PMF [side 2] + choline [side 1]
Mass and charge balanced. Transport between compartments.

The same reaction in each source database:
- BiGG CHLt3pp (Choline transport via proton antiport (periplasm)): H+ [cytosol] + Choline C5H14NO [periplasm] = Choline C5H14NO [cytosol] + H+ [periplasm]
- MetaCyc TRANS-RXN0-533 (choline:proton antiport): choline [inside] + H+ [outside] <=> choline [outside] + H+ [inside]
- ModelSEED rxn43355 (choline:proton antiport): H+ [outside] + Choline [inside] = H+ [inside] + Choline [outside]
